Pathway: L-leucine biosynthesis
Organism: Brassica napus (Rape)

Class: Amino-acid biosynthesis

Sub-pathway: L-leucine from 3-methyl-2-oxobutanoate
Step 3 of 4: 3-isopropylmalate dehydrogenase, chloroplastic, UniProt P29102, EC 1.1.1.85
  (2R,3S)-3-isopropylmalate + NAD(+) = 4-methyl-2-oxopentanoate + CO2 + NADH [RHEA:32271]
  Cofactors: Mg(2+), Mn(2+)
  Location: Plastid, chloroplast
  Function: Catalyzes the oxidation of 3-carboxy-2-hydroxy-4-methylpentanoate (3-isopropylmalate) to 3-carboxy-4-methyl-2-oxopentanoate. The product decarboxylates to 4-methyl-2 oxopentanoate.
